The synthesis and metabolism of ethanolamine and choline in Arabidopsis including the two branches of the Kennedy pathway
Pi starvation-dependent regulation of ethanolamine metabolism by phosphoethanolamine phosphatase PECP1 in Arabidopsis roots. Martin Tannert, et al. J Exp Bot. 2018 Jan 23;69(3):467-481. PMC5853852, F1

The synthesis and metabolism of ethanolamine and choline in Arabidopsis including the two branches of the Kennedy pathway. Arrows indicate de novo biosynthesis of phospholipids PtdEA and PtdCho, respectively. Dashed arrows highlight branches of phospholipid hydrolysis or degradation pathways that provide phosphor-base or base metabolites. Question marks indicate possible functions of AtPECP1. Compounds are framed: Cho, choline; CDP-Cho, cytidine diphosphocholine; CDP-EA, cytidine diphosphoethanolamine; EA, ethanolamine; GPD, glycerophosphodiester; PCho, phosphocholine; PEA, phosphoethanolamine; PtdCho, phosphatidylcholine; PtdEA, phosphatidylethanolamine. Enzyme names are placed on arrows: AAPT, aminoalcohol aminophosphotransferase; CCT, CTP:phosphorylcholine cytidyltransferase; CK, choline kinase; EK, ethanolamine kinase; GDPD, glycerophosphodiester phosphodiesterase; MT, metyltransferase; NPC, non-specific phospholipase C; PEAMT, phosphoethanolamine N-methyltransferase; PECP1, phosphoethanolamine/phosphocholine phosphatase1; PECT, CTP:phosphorylethanolamine cytidyltransferase; PLD, phospholipase D; PMEAMT, phosphomethylethanolamine N-methyltransferase; SDC, serine decarboxylase.
